Pathway figure: Profilin and Non-Canonical Wnt Signaling: Coordinating Cytoskeletal Dynamics from Development to Disease
Paper: Profilin and Non-Canonical Wnt Signaling: Coordinating Cytoskeletal Dynamics from Development to Disease. Samira Alam, et al. J Dev Biol. 2025 Sep;13(3). PMC12452346, F4

Caption: The pathway diagram demonstrates how Profilin acts as a molecular hub, integrating signals from lipid metabolism (PIP2), Rho signaling (ROCK), and other pathways to coordinate actin dynamics, membrane trafficking, and nuclear processes
